Curated chemical-gene interactions, Comparative Toxicogenomics Database
Organism: Homo sapiens

The compound results in increased activity of protein:
- CFTR (PMID 14967738)

Compound: 2-octanol (MeSH C067943)
